MET signaling pathway in IPF
Ockham’s razor for the MET-driven invasive growth linking idiopathic pulmonary fibrosis and cancer. Giulia M. Stella, et al. J Transl Med. 2016;14(1):256. PMC5010719, Fig. 1

MET signaling pathway in IPF. Enhanced MET activation controls genetic programs leading to cell growth, invasiveness and protection from apoptosis. For both the biological and therapeutic implications of MET activation in myofibroblasts in FF, its KRAS-driven pro-proliferating activity can be separated from the PI3CA-related pro-invasive role. The activity of branching morphogenesis depends on STAT family members, mainly STAT3 (Giordano et al. []). STAT3 is known to contribute to lung damage in IPF onset and progression (Pedroza et al. FASEB J 2016; 30(1):129–4)

Possible Homo sapiens genes, matched automatically to the figure's text: PIK3CA, GRB2, GAB1, KRAS
